Other reactions (part 27 of 36)

ModelSEED model template for mycobacteria. Each reaction is followed by the functional roles that bring it into a model.

Sedoheptulose7-phosphate <=> D-ALPHABETA-D-HEPTOSE-7-PHOSPHATE (rxn26079; gapfilling)
ATP + D-ALPHABETA-D-HEPTOSE-7-PHOSPHATE => ADP + H+ + D-Glycero-D-manno-heptose1-7-bisphosphate (rxn26080; gapfilling)
kdo2-lipid iva + L-1-PHOSPHATIDYL-ETHANOLAMINE <=> 1,2-Diacyl-sn-glycerol + phosphatidylethanolamine-KDO2-lipidA (rxn26084; gapfilling)
DNA-N <=> Nucleoside-Monophosphates (rxn26086; gapfilling)
Single-Stranded-DNAs <=> Short-RNA-Fragments (rxn26088; gapfilling)
H2O + 4-aminobenzoyl-glutamate <=> L-Glutamate + ABEE (rxn26090; gapfilling)
Acetyl-CoA + Carboxybiotin-BCCP <=> Malonyl-CoA + BCCP-dimers (rxn26091; gapfilling)
kdo2-lipid iva + ADP-L-glycero-D-manno-heptose <=> ADP + H+ + heptosyl-Kdo2-lipid IVA (rxn26092; gapfilling)
2 Pre-tRNA-3-prime-half-molecules <=> ligated-tRNAs (rxn26094; gapfilling)
2 S-Adenosyl-L-methionine + N-6-isopentyl adenosine-37 tRNA + Sulfurated-Sulfur-Acceptors <=> S-Adenosyl-homocysteine + L-Methionine + H+ + 5'-Deoxyadenosine + 2-methylthio-N-6-isopentyl adenosine-37 tRNA + Unsulfurated-Sulfur-Acceptors (rxn26095; gapfilling)
ATP + octanoate + Lipoyl-Protein <=> PPi + AMP + Octanoylated-domains (rxn26097; gapfilling)
DNA-Segment-Placeholder <=> DNA-Segment-in-Reverse-Orientations (rxn26098; gapfilling)
heptosyl-heptosyl-kdo2-lipidA + UDP-GLUCOSE <=> UDP + H+ + glucosyl-(heptosyl)2-Kdo2-lipid A (rxn26102; gapfilling)
ATP + glucosyl-(heptosyl)2-Kdo2-lipid A => ADP + H+ + glucosyl-(heptosyl)2-Kdo2-lipid A-phosphate (rxn26106; gapfilling)
ADP-L-glycero-D-manno-heptose + glucosyl-(heptosyl)2-Kdo2-lipid A-phosphate <=> ADP + H+ + glucosyl-(heptosyl)3-Kdo2-lipid A-phosphate (rxn26108; gapfilling)
ATP + glucosyl-(heptosyl)3-Kdo2-lipid A-phosphate => ADP + H+ + glucosyl-(heptosyl)3-Kdo2-lipid A-bisphosphate (rxn26110; gapfilling)
UDP-galactose + glucosyl-(heptosyl)3-Kdo2-lipid A-bisphosphate <=> UDP + H+ + galactosyl-glucosyl-(heptosyl)3-Kdo2-lipid A-bisphosphate (rxn26112; gapfilling)
galactosyl-glucosyl-(heptosyl)3-Kdo2-lipid A-bisphosphate + UDP-GLUCOSE <=> UDP + H+ + galactosyl-(glucosyl)2-(heptosyl)3-Kdo2-lipid A-bisphosphate (rxn26113; gapfilling)
galactosyl-(glucosyl)2-(heptosyl)3-Kdo2-lipid A-bisphosphate + UDP-GLUCOSE <=> UDP + H+ + galactosyl-(glucosyl)3-(heptosyl)3-Kdo2-lipid A-bisphosphate (rxn26115; gapfilling)
ADP-L-glycero-D-manno-heptose + galactosyl-(glucosyl)3-(heptosyl)3-Kdo2-lipid A-bisphosphate <=> ADP + lipid A-core (rxn26117; gapfilling)
CMP-KDO + Lipopolysaccharides <=> CMP + KDOIII-lipopolysaccharide (rxn26119; gapfilling)
dTDP-rhamnose + Lipopolysaccharides <=> dTDP + CPD0-944 (rxn26121; gapfilling)
NADPH + H+ + 4-nitrobenzaldehyde <=> NADP + 4-nitrobenzyl alcohol (rxn26123; gapfilling)
H2O + CPD0-971 <=> Maltotetraose + CPD0-1027 (rxn26125; gapfilling)
Phosphate + Maltotetraose => Glucose-1-phosphate + Amylotriose (rxn26127; gapfilling)
H2O + Amylotriose => Maltose + alpha-D-Glucose (rxn26128; gapfilling)
H2O + 6-Phospho-D-gluconate <=> Phosphate + GLCN (rxn26129; gapfilling)
H2O + D-fructose-1-phosphate <=> Phosphate + D-Fructose (rxn26130; gapfilling)
L-Lysine <=> (R)-beta-lysine (rxn26135; gapfilling)
S-Adenosyl-L-methionine + General-Protein-Substrates <=> General-Methyl-Protein-Substrates (rxn26136; gapfilling)
H+ + 2-Oxobutyrate + Aminated-Amine-Donors <=> 2-Aminobutyrate + Deaminated-Amine-Donors (rxn26139; gapfilling)
UDP-D-galacto-1,4-furanose + Glcp-alpha-octyl <=> UDP + H+ + Galf-beta-1,6-Glcp-alpha-octyl (rxn26143; gapfilling)
ATP + L-1-PHOSPHATIDYL-GLYCEROL <=> ADP + H+ + L-1-PHOSPHATIDYL-GLYCEROL-P (rxn26145; gapfilling)
H2O + N-acetyl-beta-D-glucosamine(anhydrous)-N-acetylmuramate => N-Acetyl-beta-D-glucosamine + 1,6-Anhydro-N-acetyl-beta-muramate (rxn26149; gapfilling)
H2O + L-Ala-gamma-D-Glu-DAP-D-Ala <=> D-Alanine + L-Ala-gamma-D-Glu-Dap (rxn26150; gapfilling)
3 H+ + Nitrate + 2 e- <=> H2O + Nitrite (rxn26151; gapfilling)
2 H+ + 2 e- + Ubiquinones <=> Ubiquinols (rxn26153; gapfilling)
2 H+ + Fumarate + 2 e- <=> Succinate (rxn26154; gapfilling)
NAD + H+ + 2 e- <=> NADH (rxn26155; gapfilling)
CO2 + H+ + 2 e- <=> Formate (rxn26156; gapfilling)
2 H+ + 2 e- + Menaquinones <=> Menaquinols (rxn26157; gapfilling)
2 H+ + Glycerone-phosphate + 2 e- <=> Glycerol-3-phosphate (rxn26179; gapfilling)
Glycerol-3-phosphate + Ubiquinones <=> Glycerone-phosphate + Ubiquinols (rxn26180; gapfilling)
2 H+ + 2 e- + ETR-Quinones <=> ETR-Quinols (rxn26195; gapfilling)
Glycerol-3-phosphate + ETR-Quinones <=> Glycerone-phosphate + ETR-Quinols (rxn26196; gapfilling)
Pyruvate + 2 H+ + 2 e- <=> D-Lactate (rxn26266; gapfilling)
2 H+ + DMSO + 2 e- <=> H2O + Methyl sulfide (rxn26267; gapfilling)
3 H+ + (CH3)3NO + 2 e- <=> H2O + (CH3)3N (rxn26268; gapfilling)
H+ + (CH3)3NO + Menaquinols <=> H2O + (CH3)3N + Menaquinones (rxn26269; gapfilling)
O2 + 4 H+ + 4 e- <=> 2 H2O (rxn26290; gapfilling)
Pyruvate + 2 H+ + 2 e- <=> L-Lactate (rxn26299; gapfilling)
Phosphate + AThTP => ADP + TPP (rxn26301; gapfilling)
H2O + 4-Oxobutanoate + NAD-P-OR-NOP <=> Succinate + 2 H+ + NADH-P-OR-NOP (rxn26302; gapfilling)
colanic acid + lipid A-core <=> MLPS (rxn26303; gapfilling)
beta-D-Ribofuranose <=> RIBOSE (rxn26306; gapfilling)
alpha-L-Rhamnose <=> beta-L-Rhamnose (rxn26307; gapfilling)
2 H+ + 2 e- + Ubiquinone-8 <=> Ubiquinol-8 (rxn26308; gapfilling)
RNA-Holder <=> 23-cyclic-nucloetide-PO4 + 3-phosphooligonucleotides (rxn26311; gapfilling)
LACT <=> allolactose (rxn26312; gapfilling)
Bactoprenyl diphosphate + lipid A-core <=> di-trans,poly-cis-Undecaprenyl phosphate + lipid A-core 1-diphosphate (rxn26315; gapfilling)
NADH + H+ + Menaquinones <=> NAD + Menaquinols (rxn26317; gapfilling)
H2O + 3,5-tetradecadienoyl-CoA => CoA + H+ + 3,5-tetradecadienoate (rxn26329; gapfilling)
peptidoglycan tetrapeptide, glycan chain 1 + peptidoglycan tetrapeptide, glycan chain 2 <=> D-Alanine + peptidoglycan DAP-DAP crosslink (rxn26333; gapfilling)
2 GlcNAc-(1->4)-MurNAc-pentapeptide-diphosphoundecaprenol <=> H+ + Bactoprenyl diphosphate + [N-acetylglucosamine-N-acetylmuramoyl-L-alanyl-D-glutamyl-L-lysyl-D-alanyl-D-alanine]2 diphospho-undecaprenyl (rxn26334; gapfilling)
H2O + peptidoglycan DAP-DAP crosslink <=> peptidoglycan tetrapeptide, glycan chain 2 + peptidoglycan tripeptide, glycan chain 1 (rxn26336; gapfilling)
NADP + Glycerol-3-phosphate <=> NADPH + H+ + L-GAP (rxn26338; gapfilling)
UDP-N-acetylglucosamine <=> UDP + CPD0-1192 (rxn26339; gapfilling)
H2O + CPD0-1192 <=> Acetate + partially N-deacetylated poly-beta-1,6-N-acetyl-D-glucosamine (rxn26341; gapfilling)
H2O + ATP + Acetyl-CoA + Elongation-tRNAmet <=> ADP + Phosphate + CoA + H+ + Elongator-tRNAMet-acetylcytidine (rxn26343; gapfilling)
ATP + L-Glutamate + tRNAs-Asp-with-queuosine <=> PPi + AMP + 2 H+ + tRNAs-with-glutamylated-queuosine (rxn26345; gapfilling)
Alkyl-Hydro-Peroxides + Red-Thioredoxin <=> H2O + Alcohols + Ox-Thioredoxin (rxn26351; gapfilling)
ATP + ACP + Fatty-Acids <=> PPi + AMP + Saturated-Fatty-Acyl-ACPs (rxn26355; gapfilling)
Saturated-2-Lysophosphatidates + Saturated-Fatty-Acyl-ACPs <=> ACP + 2-3-4-Saturated-L-Phosphatidates (rxn26357; gapfilling)
CTP + H+ + 2-3-4-Saturated-L-Phosphatidates <=> PPi + CDP-2-3-4-Saturated-Diacylglycerols (rxn26359; gapfilling)
CTP + H+ + Molybdoenzyme molybdenum cofactor <=> PPi + Mast cell degranulating peptide (rxn26361; gapfilling)
ProtoporphyrinogenIX + 3 Menaquinones <=> Protoporphyrin + 3 Menaquinols (rxn26364; gapfilling)
DMAPP + tRNA-Holder <=> PPi + tRNA-Containing-6Isopentenyladenosine (rxn26375; gapfilling)
d-biotin d-sulfoxide + Red-Thioredoxin <=> H2O + BIOT + Ox-Thioredoxin (rxn26376; gapfilling)
HCN + Sulfurated-Sulfur-Acceptors <=> 2 H+ + Thiocyanate + Unsulfurated-Sulfur-Acceptors (rxn26377; gapfilling)
S-Adenosyl-L-methionine + General-Protein-Substrates <=> S-Adenosyl-homocysteine + Protein-methylthio-L-aspartates (rxn26378; gapfilling)
3 H2O + dihydromonapterin-triphosphate => 3 Phosphate + 2 H+ + 7,8-dihydromonapterin (rxn26380; gapfilling)
H+ + Nitrate + Ubiquinols <=> H2O + Nitrite + Ubiquinones (rxn26381; gapfilling)
H2O + Acceptor + Aldoses <=> Aldonic-Acids + Donor-H2 (rxn26390; gapfilling)
2 H+ + Gluconolactone + 2 e- <=> beta-D-Glucose (rxn26392; gapfilling)
CO2 + Acetate + 2 H+ + 2 e- <=> H2O + Pyruvate (rxn26393; gapfilling)
4 H+ + Nitrite + 3 NADH-P-OR-NOP <=> 2 H2O + NH3 + 3 NAD-P-OR-NOP (rxn26394; gapfilling)
H2S2O3 + Red-Thioredoxin => H+ + Sulfite + H2S + Ox-Thioredoxin (rxn26395; gapfilling)
ATP + Carbamoylphosphate + EG10487-MONOMER <=> Phosphate + PPi + AMP + MONOMER0-4166 (rxn26397; gapfilling)
(Z)-3-Peroxyaminoacrylate + Donor-H2 <=> H2O + H+ + Aminoacrylate + Acceptor (rxn26398; gapfilling)
CPD0-2351 <=> CPD0-2352 + Nucleoside-Monophosphates (rxn26401; gapfilling)
CPD0-2354 <=> ssRNAs + tRNAs (rxn26402; gapfilling)
Phosphate + CPD0-2352 <=> CPD0-2354 + Ribonucleoside-Diphosphates (rxn26404; gapfilling)
Phosphate + CPD0-2353 <=> Ribonucleoside-Diphosphates + tRNAs (rxn26405; gapfilling)
CPD0-2352 <=> CPD0-2354 + Ribonucleoside-Monophosphates (rxn26406; gapfilling)
CPD0-2353 <=> Nucleoside-Monophosphates + tRNAs (rxn26407; gapfilling)
2 H+ + Orotate + 2 e- <=> S-Dihydroorotate (rxn26411; gapfilling)
S-Dihydroorotate + Ubiquinones <=> Orotate + Ubiquinols (rxn26412; gapfilling)
S-Dihydroorotate + Menaquinones <=> Orotate + Menaquinols (rxn26430; gapfilling)
NADP + H+ + 2 Fe+2 + 2 Siderophore <=> NADPH + 2 Fe-siderophores (rxn26432; gapfilling)
ATP + 5-Phosphopolynucleotides <=> PPi + 5-Prime-Adenylylated-Polynucleotide (rxn26433; gapfilling)
GTP + 5Prime-OH-Terminated-RNAs + Cyclic-Phosphate-Terminated-RNAs <=> PPi + GMP + Ligated-RNAs (rxn26437; gapfilling)
NH3 + 2 H+ + 2 e- + 2-Oxo-carboxylates <=> H2O + D-Amino-Acids (rxn26442; gapfilling)
NH3 + Pyruvate + 2 H+ + 2 e- <=> H2O + D-Alanine (rxn26443; gapfilling)
H+ + 1-Palmitoylglycerol 3-phosphate + Palmitoyl-ACP <=> ACP + dipalmitoyl phosphatidate (rxn26444; gapfilling)
NADH + Quinones <=> NAD + Semiquinones (rxn26449; gapfilling)
H2O + L-1-PHOSPHATIDYL-ETHANOLAMINE <=> 2-LYSOPHOSPHATIDYLETHANOLAMINES + Fatty-Acids (rxn26450; gapfilling)
ATP + L-Glutamate + alpha-N-Peptidyl-LGlutamate <=> ADP + Phosphate + H+ + CPD0-2471 (rxn26453; gapfilling)
ADP + (6S)-6-beta-Hydroxy-1,4,5,6-tetrahydronicotinamide-adenine dinucleotide => NADH + Phosphate + AMP + H+ (rxn26454; gapfilling)
NADP + 2 Fe+2 + 2 (2,3-dihydroxybenzoylserine)3 <=> NADPH + 11 H+ + 2 ferric 2,3-dihydroxybenzoylserine (rxn26461; gapfilling)
2 H2O + (2,3-dihydroxybenzoylserine)3 <=> 2 H+ + 3 2,3-Dihydroxy-N-benzoyl-L-serine (rxn26462; gapfilling)
Acetyl-CoA + L-Methionine => CoA + H+ + N-Acetylmethionine (rxn26464; gapfilling)
H2O + L-1-PHOSPHATIDYL-ETHANOLAMINE <=> 2-ACYL-GPE + Fatty-Acids (rxn26466; gapfilling)
CTP + 2 H+ + Reduced-flavodoxins => H2O + dCTP + Oxidized-flavodoxins (rxn26471; gapfilling)
UTP + 2 H+ + Reduced-flavodoxins => H2O + dUTP + Oxidized-flavodoxins (rxn26472; gapfilling)
ATP + 2 H+ + Reduced-flavodoxins => H2O + dATP + Oxidized-flavodoxins (rxn26473; gapfilling)
GTP + 2 H+ + Reduced-flavodoxins => H2O + dGTP + Oxidized-flavodoxins (rxn26474; gapfilling)
H+ + 2-C-methyl-D-erythritol2-4-cyclodiphosphate + 2 Reduced-ferredoxins => H2O + 1-Hydroxy-2-methyl-2-butenyl 4-diphosphate + 2 Oxidized-ferredoxins (rxn26477; gapfilling)
H2O + DMAPP + NAD-P-OR-NOP <=> H+ + 1-Hydroxy-2-methyl-2-butenyl 4-diphosphate + NADH-P-OR-NOP (rxn26478; gapfilling)
Octanoyl-ACP + Lipoyl-Protein <=> ACP + Octanoylated-domains (rxn26482; gapfilling)
2 S-Adenosyl-L-methionine + 2 H2S + Octanoylated-domains <=> 2 L-Methionine + 2 H+ + 2 5'-Deoxyadenosine + Lipoyl-Protein-N6-lipoyllysine (rxn26483; gapfilling)
H2O + L-Ala-gamma-D-Glu-Dap <=> meso-2,6-Diaminopimelate + L-alanine-D-glutamate (rxn26484; gapfilling)
O2 + 2-Oxoglutarate + N1-methyladenine => CO2 + Succinate + Formaldehyde + H+ + Adenine (rxn26485; gapfilling)
O2 + 2-Oxoglutarate + N3-methylcytosine => CO2 + Succinate + Formaldehyde + Cytosine (rxn26486; gapfilling)
O2 + 2-Oxoglutarate + 1-ethyladenine => CO2 + Succinate + H+ + Acetaldehyde + Adenine (rxn26487; gapfilling)
8 H+ + 8 Malonyl-CoA + Polyketide-ACP-Proteins <=> 8 CoA + 8 CO2 + Hepta-oxo-hexadecanoyl-ACPs (rxn26489; gapfilling)
Hepta-oxo-hexadecanoyl-ACPs <=> H+ + Actinorhodin-Intermediate-1 (rxn26490; gapfilling)
NADPH + 2 H+ + Actinorhodin-Intermediate-1 <=> NADP + Actinorhodin-Intermediate-2 (rxn26491; gapfilling)
Actinorhodin-Intermediate-2 <=> 2 H2O + Actinorhodin-Intermediate-3 (rxn26492; gapfilling)
Actinorhodin-Intermediate-3 <=> H2O + 4-(3'-acetyl-5'-hydroxy-4'-oxo-1',4'-dihydronapthalen-2'-yl)-3-oxobutanoate + Polyketide-ACP-Proteins (rxn26493; gapfilling)
NADPH + H+ + 4-(3'-acetyl-5'-hydroxy-4'-oxo-1',4'-dihydronapthalen-2'-yl)-3-oxobutanoate <=> NADP + (S)-Chiral alcohol (rxn26494; gapfilling)
NADH + O2 + FMN + actinorhodin intermediate => NAD + FMNH2 + Actinorhodin (rxn26497; gapfilling)
indole-S-cysteine-adduct => L-Cysteine + Indole-3-carbaldehyde (rxn26500; gapfilling)
indole-S-cysteine-adduct => H2O + H+ + indole carboxyl tetrahydro-thiazole (rxn26501; gapfilling)
indole carboxyl tetrahydro-thiazole => 2 H+ + 2-(indole-3-yl)-4,5-dihydro-1,3-thiazole-4-carboxylic acid (rxn26504; gapfilling)
NADP + 2-(indole-3-yl)-4,5-dihydro-1,3-thiazole-4-carboxylic acid <=> NADPH + H+ + indole carboxyl thiazole (rxn26508; gapfilling)
H+ + indole carboxyl thiazole => CO2 + 3-thiazol-2'-yl-indole (rxn26514; gapfilling)
O2 + 2 H+ + Choline + 2 Reduced-ferredoxins => H2O + Betaine aldehyde hydrate + 2 Oxidized-ferredoxins (rxn26519; gapfilling)
IdB 1027 + UDP-GLUCOSE <=> UDP + Cyanidin 3-O-glucoside (rxn26529; gapfilling)
Mycothiol + mBBr <=> H+ + HBr + MSmB (rxn26531; gapfilling)
Malonyl-acyl-carrierprotein- + a cis-delta17-C36:1-[acp] <=> CO2 + Holo-ACP-Synthases + a cis-delta19-3-oxo-C38:1-[acp] (rxn26532; gapfilling)
a cis,cis-delta19,31-3-hydroxyC50:2-[acp] <=> H2O + a trans-delta2-cis,cis-delta19,31-C50:3-[acp] (rxn26533; gapfilling)
Malonyl-acyl-carrierprotein- + a cis,cis-delta11,29-C48:2-[acp] <=> CO2 + Holo-ACP-Synthases + a cis,cis-delta13,31-3-oxo-C50:2-[acp] (rxn26534; gapfilling)
NADPH + H+ + a cis,cis-delta13,31-3-oxo-C50:2-[acp] <=> NADP + a cis,cis-delta13,31-3-hydroxyC50:2-[acp] (rxn26535; gapfilling)
NADPH + H+ + a cis-delta19-3-oxo-C38:1-[acp] <=> NADP + a cis-delta19-3-hydroxyC38:1-[acp] (rxn26536; gapfilling)
NADH + H+ + a trans-delta2-cis,cis-delta19,31-C50:3-[acp] <=> NAD + a cis,cis-delta19,31-C50:2-[acp] (rxn26537; gapfilling)
a cis,cis-delta13,31-3-hydroxyC50:2-[acp] <=> H2O + a trans-delta2-cis,cis-delta13,31-C50:3-[acp] (rxn26538; gapfilling)
a cis-delta19-3-hydroxyC38:1-[acp] <=> H2O + a trans-delta2-cis-delta19-C38:2-[acp] (rxn26539; gapfilling)
NADH + H+ + a trans-delta2-cis,cis-delta13,31-C50:3-[acp] <=> NAD + a cis,cis-delta13,31-C50:2-[acp] (rxn26540; gapfilling)
NADH + H+ + a trans-delta2-cis-delta19-C38:2-[acp] <=> NAD + a cis-delta19-C38:1-[acp] (rxn26541; gapfilling)
2 trehalose-cis-methoxy-mono-mycolate <=> TRHL + trehalose-cis-methoxy-di-mycolate (rxn26542; gapfilling)
2 trehalose-trans-methoxy-mono-mycolate <=> TRHL + trehalose-trans-methoxy-di-mycolate (rxn26544; gapfilling)
2 trehalose-cis-keto-mono-mycolate <=> TRHL + trehalose-cis-keto-di-mycolate (rxn26546; gapfilling)
2 trehalose-trans-keto-mono-mycolate <=> TRHL + trehalose-trans-keto-di-mycolate (rxn26548; gapfilling)
Malonyl-acyl-carrierprotein- + a cis,cis-delta13,31-C50:2-[acp] <=> CO2 + Holo-ACP-Synthases + a cis,cis-delta15,33-3-oxo-C52:2-[acp] (rxn26551; gapfilling)
NADPH + H+ + a cis,cis-delta15,33-3-oxo-C52:2-[acp] <=> NADP + a cis,cis-delta15,33-3-hydroxyC52:2-[acp] (rxn26552; gapfilling)
a cis,cis-delta11,23-3-hydroxyC42:2-[acp] <=> H2O + a trans-delta2-cis,cis-delta11,23-C42:3-[acp] (rxn26553; gapfilling)
a cis,cis-delta15,33-3-hydroxyC52:2-[acp] <=> H2O + a trans-delta2-cis,cis-delta15,33-C52:3-[acp] (rxn26554; gapfilling)
H2O + S-Formylmycothiol => Formate + H+ + Mycothiol (rxn26555; gapfilling)
Malonyl-acyl-carrierprotein- + a cis-delta19-C38:1-[acp] <=> CO2 + Holo-ACP-Synthases + a cis-delta21-3-oxo-C40:1-[acp] (rxn26556; gapfilling)
NADH + H+ + a trans-delta2-cis,cis-delta15,33-C52:3-[acp] <=> NAD + a cis,cis-delta15,33-C52:2-[acp] (rxn26557; gapfilling)
Malonyl-acyl-carrierprotein- + a cis-delta9-C28:1-[acp] <=> CO2 + Holo-ACP-Synthases + a cis-delta11-3-oxo-C30:1-[acp] (rxn26559; gapfilling)
H2O + 6-O-mycolyl-trehalose-6-phosphate <=> Phosphate + CPD1G-1344 (rxn26560; gapfilling)
H2O + 6-O-cis-methoxy-mycolyl-trehalose-6-phosphate <=> Phosphate + trehalose-cis-methoxy-mono-mycolate (rxn26561; gapfilling)
H2O + 6-O-trans-methoxy-mycolyl-trehalose-6-phosphate <=> Phosphate + trehalose-trans-methoxy-mono-mycolate (rxn26562; gapfilling)
H2O + 6-O-cis-keto-mycolyl-trehalose-6-phosphate <=> Phosphate + trehalose-cis-keto-mono-mycolate (rxn26563; gapfilling)
H2O + 6-O-trans-keto-mycolyl-trehalose-6-phosphate <=> Phosphate + trehalose-trans-keto-mono-mycolate (rxn26564; gapfilling)
2 H+ + 3-oxo-C78-alpha-mycolate-pks13 <=> C78-alpha-mycolate-pks13 (rxn26565; gapfilling)
2 H+ + 3-oxo-C85-cis-methoxy-mycolate-pks13 <=> C85-cis-methoxy-mycolate-pks13 (rxn26566; gapfilling)
2 H+ + 3-oxo-C86-trans-methoxy-mycolate-pks13 <=> C86-trans-methoxy-mycolate-pks13 (rxn26567; gapfilling)
2 H+ + 3-oxo-C86-cis-keto-mycolate-pks13 <=> C86-cis-keto-mycolate-pks13 (rxn26568; gapfilling)
2 H+ + 3-oxo-C87-trans-keto-mycolate-pks13 <=> C87-trans-keto-mycolate-pks13 (rxn26569; gapfilling)
NADPH + H+ + 3-oxo-behenoyl-ACPs <=> NADP + R-3-hydroxybehenoyl-ACPs (rxn26570; gapfilling)
NADPH + H+ + a cis-delta11-3-oxo-C30:1-[acp] <=> NADP + a cis-delta11-3-hydroxyC30:1-[acp] (rxn26571; gapfilling)
Mycobacterial-Arabinogalactans + CPD1G-1344 <=> TRHL + MAPc (rxn26572; gapfilling)
trehalose-cis-methoxy-mono-mycolate + Mycobacterial-Arabinogalactans <=> TRHL + arabinogalactan-cis-methoxy-mycolate (rxn26573; gapfilling)
trehalose-trans-methoxy-mono-mycolate + Mycobacterial-Arabinogalactans <=> TRHL + arabinogalactan-trans-methoxy-mycolate (rxn26574; gapfilling)
trehalose-cis-keto-mono-mycolate + Mycobacterial-Arabinogalactans <=> TRHL + arabinogalactan-cis-keto-mycolate (rxn26575; gapfilling)
trehalose-trans-keto-mono-mycolate + Mycobacterial-Arabinogalactans <=> TRHL + arabinogalactan-trans-keto-mycolate (rxn26576; gapfilling)
NADH + H+ + a trans-delta2-cis-delta5-C24:2-[acp] <=> NAD + a cis-delta5-C24:1-[acp] (rxn26577; gapfilling)
Malonyl-acyl-carrierprotein- + a cis,cis-delta7,19-C38:2-[acp] <=> CO2 + Holo-ACP-Synthases + a cis,cis-delta9,21-3-oxo-C40:2-[acp] (rxn26578; gapfilling)
H+ + CPD1G-124 + 2-carboxyl-cerotoyl-CoA <=> CoA + AMP + 2-carboxyl-cerotoyl-pks13 + alpha-meroacyl-pks13 (rxn26579; gapfilling)
NADPH + H+ + a cis,cis-delta5,23-3-oxo-C42:2-[acp] <=> NADP + a cis,cis-delta5,23-3-hydroxyC42:2-[acp] (rxn26580; gapfilling)
NADPH + H+ + a cis,cis-delta17,35-3-oxo-C54:2-[acp] <=> NADP + a cis,cis-delta17,35-3-hydroxyC54:2-[acp] (rxn26581; gapfilling)
H2O + MSmB <=> H+ + 1-O-(2-Amino-2-deoxy-alpha-D-glucopyranosyl)-1D-myo-inositol + AcCySR (rxn26582; gapfilling)
a cis-delta11-3-hydroxyC30:1-[acp] <=> H2O + a trans-delta2-cis-delta11-C30:2-[acp] (rxn26583; gapfilling)
NADH + H+ + a trans-delta2-cis,cis-5,17-C36:3-[acp] <=> NAD + a cis,cis-delta5,17-C36:2-[acp] (rxn26584; gapfilling)
NADH + H+ + a trans-delta2-cis,cis-delta11,23-C42:3-[acp] <=> NAD + a cis,cis-delta11,23-C42:2-[acp] (rxn26585; gapfilling)
Malonyl-acyl-carrierprotein- + a cis,cis-delta3,15-C34:2-[acp] <=> CO2 + Holo-ACP-Synthases + a cis,cis-delta5,17-3-oxo-C36:2-[acp] (rxn26587; gapfilling)
NADPH + H+ + a cis,cis-delta13,25-3-oxo-C44:2-[acp] <=> NADP + a cis,cis-delta13,25-3-hydroxyC44:2-[acp] (rxn26588; gapfilling)
NADH + H+ + a trans-delta2-cis-delta11-C30:2-[acp] <=> NAD + a cis-delta11-C30:1-[acp] (rxn26589; gapfilling)
a cis,cis-delta5,23-3-hydroxyC42:2-[acp] <=> H2O + a trans-delta2-cis,cis-delta5,23-C42:3-[acp] (rxn26590; gapfilling)
Malonyl-acyl-carrierprotein- + a cis-delta7-C26:1-[acp] <=> CO2 + Holo-ACP-Synthases + a cis-delta9-3-oxo-C28:1-[acp] (rxn26591; gapfilling)
a cis,cis-delta17,35-3-hydroxyC54:2-[acp] <=> H2O + a trans-delta2-cis,cis-delta17,35-C54:3-[acp] (rxn26592; gapfilling)
Malonyl-acyl-carrierprotein- + a cis-delta11-C30:1-[acp] <=> CO2 + Holo-ACP-Synthases + a cis-delta13-3-oxo-C32:1-[acp] (rxn26593; gapfilling)
NADPH + H+ + a cis-delta9-3-oxo-C28:1-[acp] <=> NADP + a cis-delta9-3-hydroxyC28:1-[acp] (rxn26594; gapfilling)
NADH + H+ + a trans-delta2-cis,cis-delta5,23-C42:3-[acp] <=> NAD + a cis,cis-delta5,23-C42:2-[acp] (rxn26595; gapfilling)
NADPH + H+ + a cis,cis-delta9,21-3-oxo-C40:2-[acp] <=> NADP + a cis,cis-delta9,21-3-hydroxyC40:2-[acp] (rxn26596; gapfilling)
a cis,cis-delta19-37-C56:2-[acp] <=> a cis-delta19-37-hydroxy-38-methyl-C57:1-[acp] (rxn26597; gapfilling)
a cis-delta19-37-hydroxy-38-methyl-C57:1-[acp] <=> a cis-methoxy-C59-meroacyl-[acp] (rxn26598; gapfilling)
Malonyl-acyl-carrierprotein- + a cis-docos-3-enoyl-[acp] <=> CO2 + Holo-ACP-Synthases + a cis-delta5-3-oxo-C24:1-[acp] (rxn26599; gapfilling)
NADPH + H+ + a cis-delta13-3-oxo-C32:1-[acp] <=> NADP + a cis-delta13-3-hydroxyC32:1-[acp] (rxn26600; gapfilling)
NADPH + H+ + a cis,cis-delta7,19-3-oxo-C38:2-[acp] <=> NADP + a cis,cis-delta7,19-3-hydroxyC38:2-[acp] (rxn26601; gapfilling)
a cis-delta9-3-hydroxyC28:1-[acp] <=> H2O + a trans-delta2-cis-delta9-C28:2-[acp] (rxn26602; gapfilling)
a cis-delta5-3-hydroxyC24:1-[acp] <=> H2O + a trans-delta2-cis-delta5-C24:2-[acp] (rxn26603; gapfilling)
NADH + H+ + a trans-delta2-cis,cis-delta17,35-C54:3-[acp] <=> NAD + a cis,cis-delta17,35-C54:2-[acp] (rxn26604; gapfilling)
a cis-delta13-3-hydroxyC32:1-[acp] <=> H2O + a trans-delta2-cis-delta13-C32:2-[acp] (rxn26605; gapfilling)
NADH + H+ + a trans-delta2-cis-delta9-C28:2-[acp] <=> NAD + a cis-delta9-C28:1-[acp] (rxn26606; gapfilling)
NADPH + H+ + a cis-delta21-3-oxo-C40:1-[acp] <=> NADP + a cis-delta21-3-hydroxyC40:1-[acp] (rxn26607; gapfilling)
C78-alpha-mycolate-pks13 + D-mannopyranosyl-1-phosphoheptaprenol <=> 6-O-mycolyl-beta-D-mannopyranosyl-1-phosphoheptaprenol + Polyketide-ACP-Proteins (rxn26608; gapfilling)
C85-cis-methoxy-mycolate-pks13 + D-mannopyranosyl-1-phosphoheptaprenol <=> 6-O-cis-methoxy-mycolyl-beta-D-mannopyranosyl-1-phosphoheptaprenol + Polyketide-ACP-Proteins (rxn26609; gapfilling)
C86-trans-methoxy-mycolate-pks13 + D-mannopyranosyl-1-phosphoheptaprenol <=> 6-O-trans-methoxy-mycolyl-beta-D-mannopyranosyl-1-phosphoheptaprenol + Polyketide-ACP-Proteins (rxn26610; gapfilling)
C86-cis-keto-mycolate-pks13 + D-mannopyranosyl-1-phosphoheptaprenol <=> 6-O-cis-keto-mycolyl-beta-D-mannopyranosyl-1-phosphoheptaprenol + Polyketide-ACP-Proteins (rxn26611; gapfilling)
C87-trans-keto-mycolate-pks13 + D-mannopyranosyl-1-phosphoheptaprenol <=> 6-O-trans-keto-mycolyl-beta-D-mannopyranosyl-1-phosphoheptaprenol + Polyketide-ACP-Proteins (rxn26612; gapfilling)
a cis,cis-delta13,25-3-hydroxyC44:2-[acp] <=> H2O + a trans-delta2-cis,cis-delta13,25-C44:3-[acp] (rxn26613; gapfilling)
CPD1G-252 + 2-carboxyl-cerotoyl-CoA <=> CoA + AMP + 2-carboxyl-cerotoyl-pks13 + trans-methoxy-meroacyl-pks13 (rxn26614; gapfilling)
H+ + 2-carboxyl-cerotoyl-CoA + CPD1G-360 <=> CoA + AMP + 2-carboxyl-cerotoyl-pks13 + cis-keto-meroacyl-pks13 (rxn26615; gapfilling)
2-carboxyl-cerotoyl-CoA + CPD1G-408 <=> CoA + AMP + 2-carboxyl-cerotoyl-pks13 + trans-keto-meroacyl-pks13 (rxn26616; gapfilling)
NADH + H+ + a trans-delta2-cis-delta13-C32:2-[acp] <=> NAD + a cis-delta13-C32:1-[acp] (rxn26617; gapfilling)
a trans-docos-2-enoyl-[acp] <=> a cis-docos-3-enoyl-[acp] (rxn26618; gapfilling)
Malonyl-acyl-carrierprotein- + a cis-delta5-C24:1-[acp] <=> CO2 + Holo-ACP-Synthases + a cis-delta7-3-oxo-C26:1-[acp] (rxn26619; gapfilling)
a cis,cis-delta7,19-3-hydroxyC38:2-[acp] <=> H2O + a trans-delta2-cis-cis-delta7-19-C38:3-[acp] (rxn26620; gapfilling)
a cis,cis-delta9,21-3-hydroxyC40:2-[acp] <=> H2O + a trans-delta2-cis,cis-9,21-C40:3-[acp] (rxn26621; gapfilling)
Malonyl-acyl-carrierprotein- + a cis,cis-delta11,23-C42:2-[acp] <=> CO2 + Holo-ACP-Synthases + a cis,cis-delta13,25-3-oxo-C44:2-[acp] (rxn26622; gapfilling)
R-3-hydroxyarachidoyl-ACPs <=> H2O + a trans-eicos-2-enoyl-[acp] (rxn26623; gapfilling)
a cis-delta19-37-hydroxy-38-methyl-C57:1-[acp] <=> a trans-delta18-37-hydroxy-38-methyl-C58:1-[acp] (rxn26624; gapfilling)
Malonyl-acyl-carrierprotein- + a cis-delta13-C32:1-[acp] <=> CO2 + Holo-ACP-Synthases + a cis-delta15-3-oxo-C34:1-[acp] (rxn26625; gapfilling)
a trans-delta18-37-hydroxy-38-methyl-C58:1-[acp] <=> a trans-methoxy-C60-meroacyl-[acp] (rxn26626; gapfilling)
Malonyl-acyl-carrierprotein- + a cis,cis-delta5,23-C42:2-[acp] <=> CO2 + Holo-ACP-Synthases + a cis,cis-delta7,25-3-oxo-C44:2-[acp] (rxn26627; gapfilling)
NADH + H+ + a trans-delta2-cis,cis-delta13,25-C44:3-[acp] <=> NAD + a cis,cis-delta13,25-C44:2-[acp] (rxn26628; gapfilling)
NADH + H+ + a trans-delta2-cis-cis-delta7-19-C38:3-[acp] <=> NAD + a cis,cis-delta7,19-C38:2-[acp] (rxn26629; gapfilling)
NADPH + H+ + 3-oxo-arachidoyl-ACPs <=> NADP + R-3-hydroxyarachidoyl-ACPs (rxn26630; gapfilling)
a cis-delta21-3-hydroxyC40:1-[acp] <=> H2O + a trans-delta2-cis-delta21-C40:2-[acp] (rxn26631; gapfilling)
NADPH + H+ + a cis-delta15-3-oxo-C34:1-[acp] <=> NADP + a cis-delta15-3-hydroxyC34:1-[acp] (rxn26632; gapfilling)
a cis,cis-delta21,39-C58:2-[acp] <=> a cis-delta21-39-hydroxy-40-methyl-C59:1-[acp] (rxn26633; gapfilling)
R-3-hydroxybehenoyl-ACPs <=> H2O + a trans-docos-2-enoyl-[acp] (rxn26634; gapfilling)
NADPH + H+ + a cis-delta7-3-oxo-C26:1-[acp] <=> NADP + a cis-delta7-3-hydroxyC26:1-[acp] (rxn26635; gapfilling)
a cis-delta21-39-hydroxy-40-methyl-C59:1-[acp] <=> a cis-keto-C60-meroacyl-[acp] (rxn26636; gapfilling)
a cis-delta21-39-hydroxy-40-methyl-C59:1-[acp] <=> a trans-delta20-39-hydroxy-40-methyl-C60:1-[acp] (rxn26637; gapfilling)
a trans-delta20-39-hydroxy-40-methyl-C60:1-[acp] <=> 2 H+ + a trans-keto-C61-meroacyl-[acp] (rxn26638; gapfilling)
Malonyl-CoA + Stearoyl-[acyl-carrier protein] <=> CoA + CO2 + 3-oxo-arachidoyl-ACPs (rxn26639; gapfilling)
NADH + H+ + a trans-delta2-cis-delta7-C26:2-[acp] <=> NAD + a cis-delta7-C26:1-[acp] (rxn26640; gapfilling)
Malonyl-acyl-carrierprotein- + a cis,cis-delta17,35-C54:2-[acp] <=> CO2 + Holo-ACP-Synthases + a cis,cis-delta19,37-3-oxo-C56:2-[acp] (rxn26641; gapfilling)
a cis-delta15-3-hydroxyC34:1-[acp] <=> H2O + a trans-delta2-cis-delta15-C34:2-[acp] (rxn26642; gapfilling)
NADPH + H+ + a cis,cis-delta7,25-3-oxo-C44:2-[acp] <=> NADP + a cis,cis-delta7,25-3-hydroxyC44:2-[acp] (rxn26643; gapfilling)
NADH + H+ + a trans-eicos-2-enoyl-[acp] <=> NAD + Arachidoyl-ACPs (rxn26644; gapfilling)
NADH + H+ + a trans-delta2-cis-delta15-C34:2-[acp] <=> NAD + a cis-delta15-C34:1-[acp] (rxn26645; gapfilling)
ATP + a C52-alpha-meroacyl-[acp] <=> ADP + Phosphate + ACP + CPD1G-124 (rxn26646; gapfilling)
NADPH + H+ + a cis,cis-delta5,17-3-oxo-C36:2-[acp] <=> NADP + a cis,cis-delta5,17-3-hydroxyC36:2[acp] (rxn26647; gapfilling)
NADPH + H+ + a cis,cis-delta19,37-3-oxo-C56:2-[acp] <=> NADP + a cis,cis-delta19,37-3-hydroxy-C56:2-[acp] (rxn26648; gapfilling)
ATP + a cis-methoxy-C59-meroacyl-[acp] <=> ADP + Phosphate + ACP + CPD1G-204 (rxn26649; gapfilling)
ATP + a trans-methoxy-C60-meroacyl-[acp] <=> ADP + Phosphate + ACP + CPD1G-252 (rxn26650; gapfilling)
ATP + a cis-keto-C60-meroacyl-[acp] <=> ADP + Phosphate + ACP + CPD1G-360 (rxn26651; gapfilling)
ATP + a trans-keto-C61-meroacyl-[acp] <=> ADP + Phosphate + ACP + CPD1G-408 (rxn26652; gapfilling)
a cis-delta7-3-hydroxyC26:1-[acp] <=> H2O + a trans-delta2-cis-delta7-C26:2-[acp] (rxn26653; gapfilling)
Malonyl-acyl-carrierprotein- + a cis,cis-delta13,25-C44:2-[acp] <=> CO2 + Holo-ACP-Synthases + a cis,cis-delta15,27-3-oxo-C46:2-[acp] (rxn26654; gapfilling)
a cis,cis-delta7,25-3-hydroxyC44:2-[acp] <=> H2O + a trans-delta2-cis,cis-delta7,25-C44:3-[acp] (rxn26655; gapfilling)
a cis,cis-delta19,37-3-hydroxy-C56:2-[acp] <=> H2O + a trans-delta2-cis,cis-delta19,37-C56:3-[acp] (rxn26657; gapfilling)
H+ + Malonyl-CoA + Arachidoyl-ACPs <=> CoA + CO2 + 3-oxo-behenoyl-ACPs (rxn26658; gapfilling)
a cis,cis-delta19,31-C50:2-[acp] <=> a C52-alpha-meroacyl-[acp] (rxn26659; gapfilling)
Icosanoyl-CoA + Malonyl-acyl-carrierprotein- <=> CoA + CO2 + 3-oxo-behenoyl-ACPs (rxn26660; gapfilling)
a cis,cis-delta5,17-3-hydroxyC36:2[acp] <=> H2O + a trans-delta2-cis,cis-5,17-C36:3-[acp] (rxn26661; gapfilling)
NADH + H+ + a trans-delta2-cis,cis-delta7,25-C44:3-[acp] <=> NAD + a cis,cis-delta7,25-C44:2-[acp] (rxn26662; gapfilling)
NADH + H+ + a trans-delta2-cis,cis-delta19,37-C56:3-[acp] <=> NAD + a cis,cis-delta19-37-C56:2-[acp] (rxn26664; gapfilling)
NADPH + H+ + a cis,cis-delta15,27-3-oxo-C46:2-[acp] <=> NADP + a cis,cis-delta15,27-3-hydroxyC46:2-[acp] (rxn26668; gapfilling)
NADH + H+ + a trans-docos-2-enoyl-[acp] <=> NAD + Behenoyl-ACPs (rxn26669; gapfilling)
H+ + Malonyl-CoA + Behenoyl-ACPs <=> CoA + CO2 + 3-oxo-lignoceroyl-ACPs (rxn26670; gapfilling)
NADPH + H+ + 3-oxo-lignoceroyl-ACPs <=> NADP + R-3-hydroxylignoceroyl-ACPs (rxn26671; gapfilling)
NADH + H+ + a trans-delta2-cis,cis-9,21-C40:3-[acp] <=> NAD + a cis,cis-delta9,21-C40:2-[acp] (rxn26672; gapfilling)
R-3-hydroxylignoceroyl-ACPs <=> H2O + a trans-tetracos-2-enoyl-[acp] (rxn26673; gapfilling)
NADH + H+ + a trans-tetracos-2-enoyl-[acp] <=> NAD + Lignoceroyl-ACPs (rxn26674; gapfilling)
a trans-delta2-cis-delta21-C40:2-[acp] <=> a cis,cis-delta3,21-C40:2-[acp] (rxn26675; gapfilling)
CoA + Cerotoyl-ACPs <=> ACP + cerotoyl-CoA (rxn26676; gapfilling)
a cis,cis-delta15,27-3-hydroxyC46:2-[acp] <=> H2O + a trans-delta2-cis,cis-delta15,27-C46:3-[acp] (rxn26677; gapfilling)
Malonyl-acyl-carrierprotein- + a cis,cis-delta7,25-C44:2-[acp] <=> CO2 + Holo-ACP-Synthases + a cis,cis-delta9,27-3-oxo-C46:2-[acp] (rxn26678; gapfilling)
CoA + Arachidoyl-ACPs <=> Icosanoyl-CoA + ACP (rxn26679; gapfilling)
alpha-meroacyl-pks13 <=> alpha-meroacyl-pks13-ks (rxn26680; gapfilling)
Malonyl-acyl-carrierprotein- + a cis,cis-delta9,21-C40:2-[acp] <=> CO2 + Holo-ACP-Synthases + a cis,cis-delta11,23-3-oxo-C42:2-[acp] (rxn26681; gapfilling)
Malonyl-acyl-carrierprotein- + a cis,cis-delta19-37-C56:2-[acp] <=> CO2 + Holo-ACP-Synthases + a cis,cis-delta21,39-3-oxo-C58:2-[acp] (rxn26682; gapfilling)
H2O2 + 2 Mycothiol => 2 H2O + Mycothione (rxn26683; gapfilling)
NADH + H+ + a trans-delta2-cis,cis-delta15,27-C46:3-[acp] <=> NAD + a cis,cis-delta15,27-C46:2-[acp] (rxn26684; gapfilling)
NADPH + H+ + a cis,cis-delta9,27-3-oxo-C46:2-[acp] <=> NADP + a cis,cis-delta9,27-3-hydroxyC46:2-[acp] (rxn26685; gapfilling)
NADPH + H+ + a cis,cis-delta21,39-3-oxo-C58:2-[acp] <=> NADP + a cis,cis-delta21,39-3-hydroxyC58:2-[acp] (rxn26686; gapfilling)
NADPH + H+ + a cis,cis-delta11,23-3-oxo-C42:2-[acp] <=> NADP + a cis,cis-delta11,23-3-hydroxyC42:2-[acp] (rxn26687; gapfilling)
a cis,cis-delta9,27-3-hydroxyC46:2-[acp] <=> H2O + a trans-delta2-cis,cis-delta9,27-C46:3-[acp] (rxn26688; gapfilling)
a cis,cis-delta21,39-3-hydroxyC58:2-[acp] <=> H2O + a trans-delta2-cis,cis-delta21,39-C58:3-[acp] (rxn26689; gapfilling)
Malonyl-acyl-carrierprotein- + a cis,cis-delta15,27-C46:2-[acp] <=> CO2 + Holo-ACP-Synthases + a cis,cis-delta17,29-3-oxo-C48:2-[acp] (rxn26690; gapfilling)
a trans-delta2-cis-delta15-C34:2-[acp] <=> a cis,cis-delta3,15-C34:2-[acp] (rxn26691; gapfilling)
NADH + H+ + a trans-delta2-cis,cis-delta21,39-C58:3-[acp] <=> NAD + a cis,cis-delta21,39-C58:2-[acp] (rxn26692; gapfilling)
NADH + H+ + a trans-delta2-cis,cis-delta9,27-C46:3-[acp] <=> NAD + a cis,cis-delta9,27-C46:2-[acp] (rxn26693; gapfilling)
cis-methoxy-meroacyl-pks13 <=> cis-methoxy-meroacyl-pks13-ks (rxn26694; gapfilling)
NADPH + H+ + a cis,cis-delta17,29-3-oxo-C48:2-[acp] <=> NADP + a cis,cis-delta17,29-3-hydroxyC48:2-[acp] (rxn26695; gapfilling)
NADPH + H+ + a cis-delta5-3-oxo-C24:1-[acp] <=> NADP + a cis-delta5-3-hydroxyC24:1-[acp] (rxn26696; gapfilling)
a cis,cis-delta17,29-3-hydroxyC48:2-[acp] <=> H2O + a trans-delta2-cis,cis-delta17,29-C48:3-[acp] (rxn26697; gapfilling)
Malonyl-acyl-carrierprotein- + a cis,cis-delta3,21-C40:2-[acp] <=> CO2 + Holo-ACP-Synthases + a cis,cis-delta5,23-3-oxo-C42:2-[acp] (rxn26698; gapfilling)
Trehalose 6-phosphate + 6-O-mycolyl-beta-D-mannopyranosyl-1-phosphoheptaprenol <=> D-mannopyranosyl-1-phosphoheptaprenol + 6-O-mycolyl-trehalose-6-phosphate (rxn26699; gapfilling)
Trehalose 6-phosphate + 6-O-cis-methoxy-mycolyl-beta-D-mannopyranosyl-1-phosphoheptaprenol <=> D-mannopyranosyl-1-phosphoheptaprenol + 6-O-cis-methoxy-mycolyl-trehalose-6-phosphate (rxn26700; gapfilling)
Trehalose 6-phosphate + 6-O-trans-methoxy-mycolyl-beta-D-mannopyranosyl-1-phosphoheptaprenol <=> D-mannopyranosyl-1-phosphoheptaprenol + 6-O-trans-methoxy-mycolyl-trehalose-6-phosphate (rxn26701; gapfilling)
Trehalose 6-phosphate + 6-O-cis-keto-mycolyl-beta-D-mannopyranosyl-1-phosphoheptaprenol <=> D-mannopyranosyl-1-phosphoheptaprenol + 6-O-cis-keto-mycolyl-trehalose-6-phosphate (rxn26702; gapfilling)
Trehalose 6-phosphate + 6-O-trans-keto-mycolyl-beta-D-mannopyranosyl-1-phosphoheptaprenol <=> D-mannopyranosyl-1-phosphoheptaprenol + 6-O-trans-keto-mycolyl-trehalose-6-phosphate (rxn26703; gapfilling)
Malonyl-acyl-carrierprotein- + a cis,cis-delta9,27-C46:2-[acp] <=> CO2 + Holo-ACP-Synthases + a cis,cis-delta11,29-3-oxo-C48:2-[acp] (rxn26704; gapfilling)
NADH + H+ + a trans-delta2-cis,cis-delta17,29-C48:3-[acp] <=> NAD + a cis,cis-delta17,29-C48:2-[acp] (rxn26705; gapfilling)
Malonyl-acyl-carrierprotein- + a cis-delta15-C34:1-[acp] <=> CO2 + Holo-ACP-Synthases + a cis-delta17-3-oxo-C36:1-[acp] (rxn26706; gapfilling)
NADPH + H+ + a cis,cis-delta11,29-3-oxo-C48:2-[acp] <=> NADP + a cis,cis-delta11,29-3-hydroxyC48:2-[acp] (rxn26707; gapfilling)